Organism: Escherichia coli O7:K1 (strain IAI39 / ExPEC)

Member: Phosphate acyltransferase, gene plsX (ECIAI39_2071), UniProt B7NKJ0, EC 2.3.1.274
  a fatty acyl-[ACP] + phosphate = an acyl phosphate + holo-[ACP] [RHEA:42292]
  Location: Cytoplasm
  Function: Catalyzes the reversible formation of acyl-phosphate (acyl-PO(4)) from acyl-[acyl-carrier-protein] (acyl-ACP). This enzyme utilizes acyl-ACP as fatty acyl donor, but not acyl-CoA.
  Evidence for the pathway: by sequence model
Member: Glycerol-3-phosphate acyltransferase, gene plsY (ECIAI39_3555), UniProt B7NJS2, EC 2.3.1.15, 2.3.1.n5
  sn-glycerol 3-phosphate + an acyl-CoA = a 1-acyl-sn-glycero-3-phosphate + CoA [RHEA:15325]
  a fatty acyl-[ACP] + sn-glycerol 3-phosphate = a 1-acyl-sn-glycero-3-phosphate + holo-[ACP] [RHEA:42300]
  Location: Cell inner membrane; Multi-pass membrane protein
  Evidence for the pathway: by sequence model

Pathway: phospholipid metabolism (lipid metabolism) in Escherichia coli O7:K1 (strain IAI39 / ExPEC).
